IFNE (Homo sapiens): relations recorded in Comparative Toxicogenomics Database
Gene-to-gene relations here were derived automatically, often by joining two papers through a shared chemical. They need not mean that one gene acts on the other.

IFNE has its expression controlled by TGFB1 [PMID 30165855].
IFNE is affected by 17beta-estradiol [PMID 30165855]; aristolochic acid A [PMID 33212167]; butanal [PMID 26079696]; disodium selenite [PMID 18175754]; nickel sulfate [PMID 22714537]; paracetamol [PMID 29067470]; pentanal [PMID 26079696]; potassium chromate [PMID 22714537]; vanadyl sulfate [PMID 16330358].